Pathway figure: Germline Whole-Gene Deletion of FH Diagnosed from Tumor Profiling
Paper: Germline Whole-Gene Deletion of FH Diagnosed from Tumor Profiling. Arisa Ueki, et al. Int J Mol Sci. 2021 Aug;22(15):7962. PMC8347438, F1

Caption: Energy metabolism pathway in FH-deficient carcinoma. Fumarate hydratase (FH) is an enzyme that converts fumarate to malate in the tricarboxylic acid (TCA) cycle in mitochondria. When FH malfunctions, fumarate and succinate accumulate, resulting in prolyl hydroxylate inhibition and consequent hypoxia-inducible factor 1-alpha (HIF-1α) stabilization. Accumulation of HIF-1α leads to the upregulation of vascular endothelial growth factor (VEGF) and glucose transporter 1 (GLUT1). VEGF promotes angiogenesis, while GLUT1 promotes glucose uptake and contributes to the etiology of high-grade FH-deficient carcinoma. In cancer cells, oxidative phosphorylation is impaired, and aerobic glycolysis (known as the Warburg effect) becomes the primary energy production mechanism. As glycolysis progresses, adenosine triphosphate (ATP) production increases, prompting cell proliferation. In FH-deficient carcinoma, the proliferation of highly malignant cancer cells depends on these mechanisms.
